Text mining of the figure suggests these Homo sapiens genes: PIK3CA, PIK3CB, PIK3CD, PIK3CG, PIK3R3, PIK3R4, PIK3R5, PIK3R6, PIK3R1, PIK3R2, AKT1, AKT2, AKT3, NOTCH1, NOTCH2, NOTCH3, NOTCH4, JAK1, JAK2, JAK3, TYK2, SOAT1, STAT1, STAT2, STAT3, STAT4, STAT6, STAT5A, STAT5B, WNT1, WNT2, WNT2B, WNT3, WNT3A, WNT4, WNT6, WNT7A, WNT7B, WNT8A, WNT8B, WNT9A, WNT9B, WNT10A, WNT10B, WNT11, WNT16, WNT5A, WNT5B, NFKB1, GSC, DHH, IHH, SHH

Caption: Different signaling pathways and their related functions in GSC. The Notch signaling pathway mediates interactions between GSC and endothelial cells, thereby promoting cancer cell invasion/migration. The Wnt pathway regulates angiogenesis, cancer cell invasion/migration, and the maintenance of stemness in GSC. The Sonic hedgehog pathway drives GSC self-renewal, proliferation, and drug resistance, while also inducing the secretion of stem cell factors. The NF-κB pathway sustains GSC self-renewal and proliferation, enhances drug resistance, and increases invasive capacity. The JAK/STAT pathway plays a crucial role in the regulation of GSC stemness maintenance. The PI3K/AKT pathway facilitates cancer cell invasion/migration and supports stem cell proliferation and survival (By Figdraw)
Paper: Glioma stem cells: drivers of tumor progression and recurrence. Jiaoyan He, et al. Stem Cell Res Ther. 2025;16(NA). PMC12145614, F2
Pathway figure: Different signaling pathways and their related functions in GSC
